RHEA:84867: (3R)-hydroxy-(8Z,11Z,14Z)-eicosatrienoyl-CoA + NAD(+) = 3-oxo-(8Z,11Z,14Z)-eicosatrienoyl-CoA + NADH + H(+)

Left side:
- (3R)-hydroxy-(8Z,11Z,14Z)-eicosatrienoyl-CoA [(3R,8Z,11Z,14Z)-3-hydroxyicosatrienoyl-CoA(4−)]: CHEBI:76411; formula C41H64N7O18P3S, charge -4; SMILES CCCCC/C=C\C/C=C\C/C=C\CCCC[C@@H](O)CC(=O)SCCNC(=O)CCNC(=O)[C@H](O)C(C)(C)COP(=O)([O-])OP(=O)([O-])OC[C@H]1O[C@@H](n2cnc3c(N)ncnc32)[C@H](O)[C@@H]1OP(=O)([O-])[O-]
- NAD(+) [NAD(1−)]: CHEBI:57540; formula C21H26N7O14P2, charge -1; SMILES NC(=O)c1ccc[n+]([C@@H]2O[C@H](COP(=O)([O-])OP(=O)([O-])OC[C@H]3O[C@@H](n4cnc5c(N)ncnc54)[C@H](O)[C@@H]3O)[C@@H](O)[C@H]2O)c1
Right side:
- 3-oxo-(8Z,11Z,14Z)-eicosatrienoyl-CoA [(8Z,11Z,14Z)-3-oxoicosa-8,11,14-trienoyl-CoA(4−)]: CHEBI:71481; formula C41H62N7O18P3S, charge -4; SMILES CCCCC/C=C\C/C=C\C/C=C\CCCCC(=O)CC(=O)SCCNC(=O)CCNC(=O)[C@H](O)C(C)(C)COP(=O)([O-])OP(=O)([O-])OC[C@H]1O[C@@H](n2cnc3c(N)ncnc32)[C@H](O)[C@@H]1OP(=O)([O-])[O-]
- NADH [NADH(2−)]: CHEBI:57945; formula C21H27N7O14P2, charge -2; SMILES NC(=O)C1=CN([C@@H]2O[C@H](COP(=O)([O-])OP(=O)([O-])OC[C@H]3O[C@@H](n4cnc5c(N)ncnc54)[C@H](O)[C@@H]3O)[C@@H](O)[C@H]2O)C=CC1
- H(+) [hydron]: CHEBI:15378; formula H, charge 1; SMILES [H+]
Reaction SMILES (left to right): CCCCC/C=C\C/C=C\C/C=C\CCCC[C@@H](O)CC(=O)SCCNC(=O)CCNC(=O)[C@H](O)C(C)(C)COP(=O)([O-])OP(=O)([O-])OC[C@H]1O[C@@H](N2C=NC3=C2N=CN=C3N)[C@H](O)[C@@H]1OP(=O)([O-])[O-].NC(=O)C1=CC=C[N+]([C@@H]2O[C@H](COP(=O)([O-])OP(=O)([O-])OC[C@H]3O[C@@H](N4C=NC5=C4N=CN=C5N)[C@H](O)[C@@H]3O)[C@@H](O)[C@H]2O)=C1>>CCCCC/C=C\C/C=C\C/C=C\CCCCC(=O)CC(=O)SCCNC(=O)CCNC(=O)[C@H](O)C(C)(C)COP(=O)([O-])OP(=O)([O-])OC[C@H]1O[C@@H](N2C=NC3=C2N=CN=C3N)[C@H](O)[C@@H]1OP(=O)([O-])[O-].NC(=O)C1=CN([C@@H]2O[C@H](COP(=O)([O-])OP(=O)([O-])OC[C@H]3O[C@@H](N4C=NC5=C4N=CN=C5N)[C@H](O)[C@@H]3O)[C@@H](O)[C@H]2O)C=CC1.[H+]
Status: preliminary, chemically balanced.
Comment: Inferred from experimental evidence in parent RHEA:78935.
Specific form of: a long-chain (3R)-hydroxyacyl-CoA + NAD(+) = a long-chain 3-oxo-fatty acyl-CoA + NADH + H(+) (RHEA:78935)

Enzymes curated in Swiss-Prot (3 proteins, 3 organisms):
- Homo sapiens (Human): HSD17B4, Peroxisomal multifunctional enzyme type 2 (P51659; physiological direction left-to-right; curator inference; PMID:15060085)
- Mus musculus (Mouse): Hsd17b4, Peroxisomal multifunctional enzyme type 2 (P51660; physiological direction left-to-right; by similarity)
- Rattus norvegicus (Rat): Hsd17b4, Peroxisomal multifunctional enzyme type 2 (P97852; physiological direction left-to-right; by similarity)

Literature: PMID:35951481, PMID:3426550
